L-leucine biosynthesis in Caulobacter sp. (strain K31)

Class: Amino-acid biosynthesis

Sub-pathway: L-leucine from 3-methyl-2-oxobutanoate
Step 1 of 4: 2-isopropylmalate synthase, gene leuA (Caul_1485), UniProt B0T0G9, EC 2.3.3.13
  3-methyl-2-oxobutanoate + acetyl-CoA + H2O = (2S)-2-isopropylmalate + CoA + H(+) [RHEA:21524]
  Cofactors: Mn(2+)
  Location: Cytoplasm
  Function: Catalyzes the condensation of the acetyl group of acetyl-CoA with 3-methyl-2-oxobutanoate (2-ketoisovalerate) to form 3-carboxy-3-hydroxy-4-methylpentanoate (2-isopropylmalate).
  Evidence for the pathway: by sequence model
Step 2 of 4: 3-isopropylmalate dehydratase small subunit, gene leuD (Caul_0215), UniProt B0T3B7, EC 4.2.1.33
  (2R,3S)-3-isopropylmalate = (2S)-2-isopropylmalate [RHEA:32287]
  Evidence for the pathway: by sequence model
